A tailoring enzyme of natural product biosynthesis.

Organism: Lechevalieria aerocolonigenes
Cluster: rebeccamycin (MIBiG BGC0000821)
Cofactors: Flavin mononucleotide, Fe

Reaction 1: oxidation
  NC(Cc1c[nH]c2c(Cl)cccc12)C(=O)O => O=C(O)C(=O)Cc1c[nH]c2c(Cl)cccc12 (Should actually be L-chlorotryptophan.) [intermediate]
  reaction SMARTS: [NH2:1][CH:2]([CH2:3][c:4]1[cH:5][nH:6][c:7]2[c:8]([Cl:16])[cH:9][cH:10][cH:11][c:12]12)[C:13]([OH:14])=[O:15]>>[O:1]=[C:2]([CH2:3][c:4]1[cH:5][nH:6][c:7]2[c:8]([Cl:16])[cH:9][cH:10][cH:11][c:12]12)[C:13]([OH:14])=[O:15]
  Rhea 27302, EC 1.4.3.23
  evidence: Heterologous expression; doi:10.1128/JB.187.6.2084-2092.2005

References: doi:10.1016/S1074-5521(02)00126-6

The enzyme is RebO, Flavin-dependent L-tryptophan oxidase (MITE MITE0000068; uniprot Q8KHS0, genpept BAC10674.1).